Pathway figure: Strategies for targeting c-Myc
Paper: Emerging Roles of C-Myc in Cancer Stem Cell-Related Signaling and Resistance to Cancer Chemotherapy: A Potential Therapeutic Target Against Colorectal Cancer. Mohamed Elbadawy, et al. Int J Mol Sci. 2019 May;20(9):2340. PMC6539579, F6
Text mining of the figure suggests these Homo sapiens genes: MYC, DNER, CD4, DECR1, FBXW7, MIR26A1, CD44

Caption: Strategies for targeting c-Myc. Several therapeutic agents were developed to inhibit c-Myc by different mechanisms. These include inhibitors that block Myc expression, including bromodomain and extra-terminal domain (BET) bromodomain inhibitors such as JQ-1, OTX015, and TEN010. Other inhibitors reduce c-Myc stability and functions by interfering with c-Myc-Max interaction (10074-G5 and omomyc) or inhibit its binding with DNA (NY2279 and Mycrol1, 2, 3). Some inhibitors interfere with c-Myc target genes such as miR-26a and F-box and WD repeat domain-containing (FBXW)7. In CSCs, inhibition of c-Myc-dependent metabolic reprogramming through CD44 variant-dependent redox stress, nicotinamide adenine dinucleotide phosphate hydrogenase (NADPH) production via decreasing glutaminolysis, or FBW7 gene-dependent c-Myc degradation pathway is regarded as a promising strategy.
